Complex: Polycomb repressive complex 1, RING2-PCGF4-CBX6-PHC2 variant
Organism: Homo sapiens
Complex Portal accession: CPX-7549
Also called: RING1B-BMI1-CBX6-PHC2 complex; cPRC1.4 complex; Canonical PRC1 complex

E3 ubiquitin-protein ligase that acts as a transcriptional repressor by mediating the monoubiquitination of Lys-119 of histone H2A, compacting chromatin, stalling RNA polymerase II and transcriptionally silencing genes. CBX6 is critical for development, balancing embyronic stem cell pluripotency and differentiation, and is recruited to chromatin independently of H3K27me3.

Properties: The RNF2 and PCGF components associate through extensive contacts between partially hydrophilic surfaces of their RING fingers, forming a heterodimeric RING ubiquitin ligase. The Ub-like motif in RNF2 binds the CBX protein. Ub-like motifs of PCGF2/4 proteins bind PHC family members. PRC1 aggregates may form in a cooperativity-driven, hierarchical manner, for example through heterodimerization of RNF2-RING2. MBT domain (IPR004092) proteins are often found associated with these complexes.

Gene Ontology: histone ubiquitin ligase activity (H2A-K119 specific) (GO:0140862); chromatin (GO:0000785); heterochromatin formation (GO:0031507); PRC1 complex (GO:0035102); negative regulation of DNA-templated transcription (GO:0045892)

Components:
- CBX6 (Chromobox protein homolog 6, UniProt O95503)
- BMI1 (Polycomb complex protein BMI-1, UniProt P35226)
- PHC2 (Polyhomeotic-like protein 2, UniProt Q8IXK0)
- RNF2 (E3 ubiquitin-protein ligase RING2, UniProt Q99496)

EC: 2.3.2.27
PDB structures: 7ND1, 2H0D
Evidence: biological system reconstruction evidence based on inference from background scientific knowledge used in manual assertion (ECO:0005547)
References: PMID 26711500, PMID 28087428, PMID 29089522, PMID 33202645, PMID 34009336, PMID 34680880